Cer1 (MGI:MGI:1201414)
Organism: Mus musculus
Type: Gene Ontology causal activity model

Annotated activities:
- Cer1 acts causally upstream of or within negative regulation of BMP signaling pathway [direct assay: PMID 9501024]
- Cer1 acts causally upstream of or within signal transduction involved in regulation of gene expression [direct assay: PMID 18462699]
- Cer1 acts causally upstream of or within anterior/posterior pattern specification [direct assay: PMID 9501024]
- Cer1 acts causally upstream of or within negative regulation of cell population proliferation [genetic interaction: PMID 15004567]
- Cer1 acts causally upstream of or within cell migration involved in gastrulation (occurs in primitive streak) [genetic interaction: PMID 15004567]
- Cer1 acts causally upstream of or within gastrulation [genetic interaction: PMID 18241853]
- Cer1 acts causally upstream of or within anterior/posterior axis specification [direct assay: PMID 15004567]
Other statements:
- Cer1 (located in extracellular region) [direct assay: PMID 9431803]